Gp49a
Organism: Mus musculus

Receptors in cell-cell communication lists:
Lair1 (Leukocyte-associated immunoglobulin-like receptor 1): listed by LIANA mouse consensus